Pathway figure: Regulatory structure of the Snf1 pathway
Paper: Network reconstruction and validation of the Snf1/AMPK pathway in baker’s yeast based on a comprehensive literature review. Timo Lubitz, et al. NPJ Syst Biol Appl. 2015;1:15007. PMC5516868, Figure 2

Caption: The regulatory structure of the Snf1 pathway. The regulatory graph depicts the information flow through the NR1 network as a bipartite-directed graph. Elemental reactions (red nodes) produce or consume elemental states (blue nodes) via reaction edges, which correspond to the edges in the reaction graph (). The elemental states in turn influence the elemental reactions via contingency edges, and they define contextual constraints on reactions. The inputs in form of external stimuli can be found at the top of the picture, as grey nodes with node names in square brackets. The cytoplasmic reactions and SNF1 complex formation are found in the middle part, and the nuclear reactions at the bottom with the transcriptional output again as grey nodes with names in square brackets. Information passes through the network along the unidirectional edges, either by production (blue edges) or consumption (purple edges) of elemental states by reactions, or by the regulatory effect of elemental states on elemental reactions. Positive contingencies from activating states to activated reactions are denoted in green, while inhibitory contingencies appear in red. More complex requirements, such as formation of the active forms of the SNF1 complex, are defined by Boolean states that are indicated as white triangles (AND) or diamonds (OR). The compartment borders in grey represent the plasma membrane and the nuclear membrane, and have been included as visual guides but carry no information. At the center, we have the three active forms of the SNF1 complex; SNF1*CYT, SNF1*VAC and SNF1*NUC, that are localised to the cytoplasm, the vacuole and the nucleus, respectively. Information can only pass along the direction of the edges, and we can follow them from inputs to outputs. In this network we have four inputs: The three grey stress inputs to the upper right, and extracellular glucose to the upper left. The last is part of an unconnected subgraph, highlighting the fact that we do not know how the glucose signal is sensed by the pathway. The original NR1 Cytoscape file is attached as .
